NFATC3 (nuclear factor of activated T cells 3)
Homo sapiens, CollecTRI

Content: signed transcription factor to target gene interactions collected from curated and text-mined resources

Activated targets (17):
- JUN (Jun proto-oncogene, AP-1 transcription factor subunit): NTNU curated; PMID 22446101
- TFF1 (trefoil factor 1): SIGNOR, TRRUST; PMID 16219765
- ABCA3 (ATP binding cassette subfamily A member 3): ExTRI, TFactS; PMID 17890326
- IFNG (interferon gamma): GEREDB; PMID 12626567
- PTGS2 (prostaglandin-endoperoxide synthase 2): ExTRI, NTNU curated, SIGNOR; PMID 21642596, 21871017, 24291639
- ACHE (acetylcholinesterase (Yt blood group)): ExTRI, GEREDB; PMID 17320203
- CTSD (cathepsin D): SIGNOR, TRRUST; PMID 16219765
- SFTPD (surfactant protein D): ExTRI, GEREDB, GOA; PMID 15173172
- ATF3 (activating transcription factor 3): ExTRI, NTNU curated; PMID 22446101
- GPC6 (glypican 6): SIGNOR; PMID 21871017
- IL5 (interleukin 5): GEREDB; PMID 12626567
- TNF (tumor necrosis factor): ExTRI, GEREDB; PMID 12626567, 16260608, 23971673
- DDIT4 (DNA damage inducible transcript 4): ExTRI, NTNU curated; PMID 22696685
- MYOCD (myocardin): ExTRI, GEREDB; PMID 20177053
- IL2 (interleukin 2): CytReg, ExTRI; PMID 17513763, 21642596, 7730629, 7739550, 8543769, 9017603
- MUC2 (mucin 2, oligomeric mucus/gel-forming): ExTRI, NTNU curated; PMID 22696685
- FOS (Fos proto-oncogene, AP-1 transcription factor subunit): NTNU curated; PMID 22446101

Repressed targets (5):
- B3GAT3 (beta-1,3-glucuronyltransferase 3): ExTRI, GEREDB; PMID 19147493
- KCNC1 (potassium voltage-gated channel subfamily C member 1): GEREDB; PMID 19027024
- CD40LG (CD40 ligand): ExTRI, GEREDB; PMID 12626567
- TNFSF11 (TNF superfamily member 11): CytReg, ExTRI; PMID 19671684, 21514407, 22330139
- KCNB1 (potassium voltage-gated channel subfamily B member 1): GEREDB; PMID 15322114

Targets with no sign in the literature, counted as activated by default (19):
- EDN1 (endothelin 1): ExTRI, NTNU curated; PMID 20647310, 24291639
- CXCL13 (C-X-C motif chemokine ligand 13): ExTRI; PMID 19671684
- CR2 (complement C3d receptor 2): Pavlidis2021; PMID 17513763
- FASLG (Fas ligand): ExTRI; PMID 9712859
- DNAJB6 (DnaJ heat shock protein family (Hsp40) member B6): ExTRI; PMID 16260608
- TSC2 (TSC complex subunit 2): ExTRI; PMID 22696685
- MYOG (myogenin): ExTRI; PMID 18676376
- PIAS2 (protein inhibitor of activated STAT 2): ExTRI; PMID 17623776
- TNFSF10 (TNF superfamily member 10): CytReg; PMID 21603612
- ADRA1D (adrenoceptor alpha 1D): ExTRI; PMID 19592461
- IL6 (interleukin 6): CytReg, SIGNOR; PMID 17079331
- GHRH (growth hormone releasing hormone): ExTRI; PMID 15319455
- RHD (Rh blood group D antigen): ExTRI; PMID 22446101
- C4B_2 (complement component 4B (Chido/Rodgers blood group), copy 2): ExTRI; PMID 21525433
- CXCR5 (C-X-C motif chemokine receptor 5): HTRI; PMID 14993281
- FCER2 (Fc epsilon receptor II): Pavlidis2021; PMID 17513763
- FASTK (Fas activated serine/threonine kinase): ExTRI; PMID 10938134
- GC (GC vitamin D binding protein): ExTRI; PMID 19592461
- CDH1 (cadherin 1): ExTRI; PMID 23929433
